Mercury
Cyprinus carpio, Comparative Toxicogenomics Database, MeSH D008628

Mercury results in increased expression of mRNA:
- MT1, MT2 (PMID 19482362)
